TMEM79: innate immunity interactions
Curated in InnateDB. Organism: Homo sapiens.

TMEM79 interacts with ABO (physical association). two hybrid, PMID 25416956